L-Glutaminyl-Peptides (cpd36174) in ModelSEED biochemistry

formula C5H10N2O2R, charge 1; SMILES *C(=O)[C@@H]([NH3+])CCC(N)=O

Synonyms: (2S)-5-amino-2-ammonio-5-oxopentanoyl; (2S)-5-amino-2-azaniumyl-5-oxopentanoyl; L-glutaminyl(1+); L-glutaminyl(1+) group; N-terminal L-glutamine residue; a [protein] N-terminal L-glutamine; a peptide with N-terminal L-glutamine; an N-terminal L-glutaminyl-[protein]

MetaCyc L-Glutaminyl-Peptides; ChEBI 64722

Formed in:
- H2O + N-Ac-L-methionyl-L-glutaminyl-Protein <=> N-Acetylmethionine + L-Glutaminyl-Peptides (rxn46693)
Consumed in:
- H2O + L-Glutaminyl-Peptides <=> NH3 + L-Glutamyl-Peptides (rxn42650, EC 3.5.1.122)